# IgM - Ig lambda 1 immunoglobulin complex, constant regions
Organism: Homo sapiens
Complex Portal accession: CPX-6922
Also called: IgM antibody complex
Assembly: Heterotetramer

Membrane-bound or secreted glycoprotein produced by B lymphocytes. In the recognition phase of humoral immunity, the membrane-bound immunoglobulins serve as receptors which, upon binding of a specific antigen, trigger the clonal expansion and differentiation of B lymphocytes into immunoglobulin-secreting plasma cells. Secreted immunoglobulins (also known as antibodies) mediate the effector phase of humoral immunity, which results in the elimination of bound antigens. The membrane-bound form is found in the majority of normal B-cells alongside with IgD. The soluble form, which represents about 30% of the total serum immunoglobulins, is found almost exclusively as a homopentamer. IgM and IgD molecules present on B cells have identical V regions and antigen-binding sites. IgM antibodies are associated with a primary immune response.

Properties: Immunoglobulins consist of two heavy (H) and two light (L) chain subunits. All subunits both contain extracellular constant and variable domains; the variable domains are omitted from this entry as they are unique to each B cell. The antigen binding site is formed by three regions of sequence variability (the complementarity determining regions, or CDRs) of one heavy chain pairing with the three CDRs of its associated light chain. The variable domains are assembled by a process called V-(D)-J rearrangement and can then be subjected to somatic hypermutations which, after exposure to antigen and selection, allow affinity maturation for a particular antigen. Thus, each immunoglobulin has two antigen binding sites with remarkable affinity for a specific antigen. Pentameric IgM is formed by single IgM units linking to each other by disulfide bonds in the CH4 region. The pentamer also contains a polypeptide chain, the J-chain (P01591), which is bound to two of the monomers by means of a disulfide bond. The J-chain facilitates secretion at mucosal surfaces.

Gene Ontology: plasma membrane (GO:0005886); extracellular space (GO:0005615); adaptive immune response (GO:0002250); antigen binding (GO:0003823); immunoglobulin receptor binding (GO:0034987); IgM immunoglobulin complex (GO:0071753); B cell receptor signaling pathway (GO:0050853)

Components:
IGHM (Immunoglobulin heavy constant mu, UniProt P01871), 2 copies
IGLC1 (Immunoglobulin lambda constant 1, UniProt P0CG04), 2 copies

Reactome: R-HSA-983673
Evidence: biological system reconstruction evidence based on inference from background scientific knowledge used in manual assertion (ECO:0005547)
References: PMID 20176268